MNXR181984: DLACTDEHYDROGFAD-RXN.c.metaexp.2-METHYL-3-PHYTYL-14-NAPHTHOQUINONE_CPD-12831

Reaction: phylloquinone (MNXM1364296) + (R)-lactate (MNXM1371362) = phylloquinol (MNXM1364297) + pyruvate (MNXM23)
Mass and charge balanced.
Compounds:
- phylloquinone (MNXM1364296; chebi:18067), C31H46O2, charge 0, SMILES CC1=C(C/C=C(\C)CCC[C@H](C)CCC[C@H](C)CCCC(C)C)C(=O)C2=C(C=CC=C2)C1=O
- (R)-lactate (MNXM1371362; chebi:16004), C3H5O3, charge -1, SMILES C[C@@H](O)C(=O)[O-]
- phylloquinol (MNXM1364297; chebi:28433), C31H48O2, charge 0, SMILES CC1=C(C/C=C(\C)CCC[C@H](C)CCC[C@H](C)CCCC(C)C)C(O)=C2C=CC=CC2=C1O
- pyruvate (MNXM23; chebi:15361), C3H3O3, charge -1, SMILES CC(=O)C(=O)[O-]
EC numbers: 1.1.-.-

The same reaction in each source database:
- ModelSEED rxn36705 (DLACTDEHYDROGFAD-RXN.c.metaexp.2-METHYL-3-PHYTYL-14-NAPHTHOQUINONE_CPD-12831): D-Lactate + Vitamin K1 = Pyruvate + Phytonadiol
- ModelSEED rxn36709 (DLACTDEHYDROGFAD-RXN.p.metaexp.2-METHYL-3-PHYTYL-14-NAPHTHOQUINONE_CPD-12831): D-Lactate + Vitamin K1 = Pyruvate + Phytonadiol
- ModelSEED rxn37595 (DLACTDEHYDROGFAD-RXN.w.plantexp.2-METHYL-3-PHYTYL-14-NAPHTHOQUINONE_CPD-12831): D-Lactate + Vitamin K1 = Pyruvate + Phytonadiol
